MNXR162842: Triacylglycerol acylhydrolase (16:1(9Z)/14:0/18:2(9Z,12Z))

Reaction: 1,2-Diacyl-sn-glycerol(16:1(9Z)/14:0) (MNXM1091519) + (9Z,12Z)-octadecadienoate (MNXM1108069) = Triacylglycerol (16:1(9Z)/14:0/18:2(9Z,12Z)) (MNXM1094188) + H2O (WATER)
Not balanced or not checked.
Compounds:
- 1,2-Diacyl-sn-glycerol(16:1(9Z)/14:0) (MNXM1091519; biggM:12dgr1619Z140)
- (9Z,12Z)-octadecadienoate (MNXM1108069; chebi:30245), C18H31O2, charge -1, SMILES CCCCC/C=C\C/C=C\CCCCCCCC(=O)[O-]
- Triacylglycerol (16:1(9Z)/14:0/18:2(9Z,12Z)) (MNXM1094188; biggM:tag1619Z140182n6)
- H2O (WATER; mnx:WATER), H2O, charge 0, SMILES [H]O[H]

The same reaction in each source database:
- BiGG TAGAH_HDE_MYRS_LNA_c (Triacylglycerol acylhydrolase (16:1(9Z)/14:0/18:2(9Z,12Z))): H+ + Linoleic acid (all cis C18:2) n-6 + 1,2-Diacyl-sn-glycerol(16:1(9Z)/14:0) = H2O H2O + Triacylglycerol (16:1(9Z)/14:0/18:2(9Z,12Z))
